RGI1 (SGD:S000000869)
GO-CAM causal activity model. Organism: Saccharomyces cerevisiae S288C.

Annotated activities:
- RGI1 has no recorded molecular function [no data found: GO_REF:0000015]
- RGI1 acts in energy reserve metabolic process [mutant phenotype: PMID 20567505]
Other statements:
- RGI1 (located in cell periphery) [direct assay: PMID 20567505]
- RGI1 (located in cytoplasm) [high throughput direct assay: PMID 14562095]
- RGI1 (located in nucleus) [high throughput direct assay: PMID 14562095]